Influenza A virus (IAV) cell entry leads to Immune mechanisms antagonized by viral proteins
Key event relationship 3030, AOP-Wiki
Upstream event: Influenza A virus (IAV) cell entry
Downstream event: Immune mechanisms antagonized by viral proteins

Part of:
- Binding of Influenza A Virus (IAV) to Sialic Acid Glycan Receptor leads to viral infection proliferation (AOP 506)